Relations of Homo sapiens propanoyl-AMP in Recon X, through Pathway Commons
The pairs below are inferred automatically from reactions and complexes. Any citations are for those, not for the pair itself.

propanoyl-AMP is produced from adenosine 5'-monophosphate [PMID 1924964, 2009071, 2884217, 7341659, 10843999]; propionate [PMID 1924964, 2009071, 2884217, 7341659, 10843999]; propionyl-CoA(4-) [PMID 1924964, 2009071, 2884217, 7341659, 10843999].
propanoyl-AMP is used to produce ATP(4-) [PMID 1924964, 2009071, 2884217, 7341659, 10843999]; adenosine 5'-monophosphate [PMID 1924964, 2009071, 2884217, 7341659, 10843999]; propionate [PMID 1924964, 2009071, 2884217, 7341659, 10843999]; propionyl-CoA(4-) [PMID 1924964, 2009071, 2884217, 7341659, 10843999].
propanoyl-AMP reacts with Diphosphate [PMID 1924964, 2009071, 2884217, 7341659, 10843999]; coenzyme A(4-) [PMID 1924964, 2009071, 2884217, 7341659, 10843999].